U1 snRNP (U1 snRNP [nucleoplasm])
Signalling relations curated in SPIKE. Organism: Homo sapiens.
Generated from Reactome U1_snRNP__nucleoplasm_1

- Complex with members: SNRPA, snRNP Sm core complex, SNRNP70
- Member of: Spliceosomal E Complex (complex)